EC 2.7.1.74: deoxycytidine kinase (BRENDA) (part 7 of 7)

Zhong, R.; Liang, B.; Xin, R.; Zhu, X.; Liu, Z.; Chen, Q.; Hou, Y.; Jin, Z.; Qi, M.; Ma, S.; Liu, X. Deoxycytidine kinase participates in the regulation of radiation-induced autophagy and apoptosis in breast cancer cells (2018), Int. J. Oncol., 52, 1000-1010 .
Organisms: Homo sapiens
Protein: DCK (P27707)
Natural substrates and products: NTP + deoxycytidine -> NDP + dCMP
Activators (+): the enzyme is activated in response to ionizing radiation
Function: physiological function (the phosphorylated and activated enzyme inhibits IR-induced total cell death and apoptosis, and promotes ionizing radiation-induced autophagy through the phospho-mammalian target of rapamycin pathway and by inhibiting the binding of Bcl-2 protein to Bcl-2/Beclin1)
Source tissue: breast cancer cell; MDA-MB-231 cell; SK-BR-3 cell
Post-translational modification: phosphoprotein
Variants: S74A (the mutation abrogates phosphorylation of the protein); S74E (the mutation mimics phosphorylation of the protein)
Names used: dCK

Mutahir, Z.; Christiansen, L.S.; Clausen, A.R.; Berchtold, M.W.; Gojkovic, Z.; Munch-Petersen, B.; Knecht, W.; Piskur, J. Gene duplications and losses among vertebrate deoxyribonucleoside kinases of the non-TK1 family (2016), Nucleosides Nucleotides Nucleic Acids, 35, 677-690 .
Organisms: Gallus gallus, Xenopus laevis
Protein: DCK (Q5ZMF3) [Gallus gallus]; dck.1.L (A0A1L8HV70) [Xenopus laevis]
Natural substrates and products: ATP + deoxycytidine -> ADP + dCMP [Gallus gallus, Xenopus laevis]
Substrates and products: ATP + deoxyadenosine -> ADP + dAMP [Gallus gallus, Xenopus laevis]; ATP + deoxycytidine -> ADP + dCMP (highest activity) [Gallus gallus, Xenopus laevis]; ATP + deoxyguanosine -> ADP + dGMP [Gallus gallus, Xenopus laevis]; ATP + deoxythymidine -> ADP + dTMP (lowest activity) [Gallus gallus, Xenopus laevis]; ATP + deoxyuridine -> ADP + dUMP [Gallus gallus, Xenopus laevis]
Metals and ions: Mg2+ (2.5 mM used in assay conditions) [Gallus gallus, Xenopus laevis]
KM: 0.00034 mM for deoxycytidine (at pH 8.0, temperature not specified in the publication) [Xenopus laevis]; 0.0007 mM for deoxycytidine (at pH 8.0, temperature not specified in the publication) [Gallus gallus]; 0.093 mM for deoxyadenosine (at pH 8.0, temperature not specified in the publication) [Gallus gallus]; 0.122 mM for deoxyguanosine (at pH 8.0, temperature not specified in the publication) [Gallus gallus]; 0.527 mM for deoxyguanosine (at pH 8.0, temperature not specified in the publication) [Xenopus laevis]; 0.553 mM for deoxyadenosine (at pH 8.0, temperature not specified in the publication) [Xenopus laevis]; 7.502 mM for deoxyuridine (at pH 8.0, temperature not specified in the publication) [Gallus gallus]; 12.457 mM for deoxythymidine (at pH 8.0, temperature not specified in the publication) [Xenopus laevis]; 15.081 mM for deoxyuridine (at pH 8.0, temperature not specified in the publication) [Xenopus laevis]; 18.546 mM for deoxythymidine (at pH 8.0, temperature not specified in the publication) [Gallus gallus]
kcat: 0.05 s-1 for deoxycytidine (at pH 8.0, temperature not specified in the publication) [Gallus gallus]; 0.09 s-1 for deoxycytidine (at pH 8.0, temperature not specified in the publication) [Xenopus laevis]; 0.29 s-1 for deoxythymidine (at pH 8.0, temperature not specified in the publication) [Xenopus laevis]; 1.05 s-1 for deoxyuridine (at pH 8.0, temperature not specified in the publication) [Gallus gallus]; 1.08 s-1 for deoxythymidine (at pH 8.0, temperature not specified in the publication) [Gallus gallus]; 1.23 s-1 for deoxyguanosine (at pH 8.0, temperature not specified in the publication) [Gallus gallus]; 1.27 s-1 for deoxyuridine (at pH 8.0, temperature not specified in the publication) [Xenopus laevis]; 2.73 s-1 for deoxyadenosine (at pH 8.0, temperature not specified in the publication) [Xenopus laevis]; 3.4 s-1 for deoxyguanosine (at pH 8.0, temperature not specified in the publication) [Xenopus laevis]; 4.07 s-1 for deoxyadenosine (at pH 8.0, temperature not specified in the publication) [Gallus gallus]
kcat/KM: 0.0236 mM-1 s-1 for deoxythymidine (at pH 8.0, temperature not specified in the publication) [Xenopus laevis]; 0.0581 mM-1 s-1 for deoxythymidine (at pH 8.0, temperature not specified in the publication) [Gallus gallus]; 0.084 mM-1 s-1 for deoxyuridine (at pH 8.0, temperature not specified in the publication) [Xenopus laevis]; 0.14 mM-1 s-1 for deoxyuridine (at pH 8.0, temperature not specified in the publication) [Gallus gallus]; 4.94 mM-1 s-1 for deoxyadenosine (at pH 8.0, temperature not specified in the publication) [Xenopus laevis]; 6.44 mM-1 s-1 for deoxyguanosine (at pH 8.0, temperature not specified in the publication) [Xenopus laevis]; 10.1 mM-1 s-1 for deoxyguanosine (at pH 8.0, temperature not specified in the publication) [Gallus gallus]; 43.8 mM-1 s-1 for deoxyadenosine (at pH 8.0, temperature not specified in the publication) [Gallus gallus]; 65.9 mM-1 s-1 for deoxycytidine (at pH 8.0, temperature not specified in the publication) [Gallus gallus]; 259 mM-1 s-1 for deoxycytidine (at pH 8.0, temperature not specified in the publication) [Xenopus laevis]
Localisation: cytoplasm [Xenopus laevis]; mitochondrion [Gallus gallus]
Names used: dCK (isoform) [Gallus gallus, Xenopus laevis]